RBMX (RNA binding motif protein X-linked)
Homo sapiens, CollecTRI2

Regulator class: candidate transcription cofactor
Content: signed links from curated resources and from text mining of abstracts (ExTRI2); counts in brackets are statements of an increase or a decrease

Activated targets (10):
- MDM4 (MDM4 regulator of p53): ExTRI2; PMID 34260915
- TP53 (tumor protein p53): ExTRI2; PMID 34260915
- ATR (ATR checkpoint kinase): ExTRI2 (4 up, 0 down); PMID 32494026
- TRA2A (transformer 2 alpha homolog): ExTRI2; PMID 37317053
- TNFRSF1A (TNF receptor superfamily member 1A): ExTRI2; PMID 18445477
- HNRNPA1L2 (heterogeneous nuclear ribonucleoprotein A1 like 2): ExTRI2; PMID 37859733
- BRCA2 (BRCA2 DNA repair associated): ExTRI2; PMID 22344029
- SREBF1 (sterol regulatory element binding transcription factor 1): ExTRI2 (2 up, 0 down); PMID 17188681, 19403048
- SRSF10 (serine and arginine rich splicing factor 10): ExTRI2; PMID 37859733
- HNRNPA1 (heterogeneous nuclear ribonucleoprotein A1): ExTRI2; PMID 37859733

Repressed targets (12):
- JUND (JunD proto-oncogene, AP-1 transcription factor subunit): TRRUST; PMID 16707624
- FOS (Fos proto-oncogene, AP-1 transcription factor subunit): TRRUST; PMID 16707624
- KIT (KIT proto-oncogene, receptor tyrosine kinase): TRRUST; PMID 16707624
- TXNIP (thioredoxin interacting protein): ExTRI2, TRRUST (1 up, 1 down); PMID 16707624, 36316968
- EGR1 (early growth response 1): TRRUST; PMID 16707624
- ROS1 (ROS proto-oncogene 1, receptor tyrosine kinase): TRRUST; PMID 16707624
- JUNB (JunB proto-oncogene, AP-1 transcription factor subunit): TRRUST; PMID 16707624
- PKM (pyruvate kinase M1/2): ExTRI2; PMID 33564070
- LDLR (low density lipoprotein receptor): ExTRI2 (0 up, 2 down); PMID 20232416
- FOSL1 (FOS like 1, AP-1 transcription factor subunit): TRRUST; PMID 16707624
- BLACAT1 (BLACAT1 overlapping LEMD1 locus): ExTRI2; PMID 33294259
- WAPL (WAPL cohesin release factor): ExTRI2; PMID 22832223

Targets with no sign in the literature, given a positive sign by the database's default rules (5):
- MAPT (microtubule associated protein tau): ExTRI2; PMID 21723381
- CBX5 (chromobox 5): ExTRI2; PMID 34458856
- SRSF1 (serine and arginine rich splicing factor 1): ExTRI2; PMID 34260915
- SNCA (synuclein alpha): ExTRI2; PMID 35577270
- RBMXL2 (RBMX like 2): ExTRI2; PMID 18562473
